A mathematical model (Escherichia coli K-12)

Compartments: cell (size 1) GO:0005623

Species
- LacI protein: symbol PX; initial 0; UniProt P03023 lacI. lacI inhibitor
- TetR protein: symbol PY; initial 0; UniProt P04483 tetR. Tet repressor protein
- cI protein: symbol PZ; initial 0; UniProt P03034 cI. lambda repressor
- LacI mRNA: symbol X; initial 0; CHEBI:33699; KEGG C00046; UniProt P03023 lacI
- TetR mRNA: symbol Y; initial 20; CHEBI:33699; KEGG C00046; UniProt P04483 tetR
- cI mRNA: symbol Z; initial 0; CHEBI:33699; KEGG C00046; UniProt P03034 cI

Reactions
1. degradation of LacI transcripts (degradation): LacI mRNA => (nothing)
   rate = kd_mRNA * X
   GO:0006402
2. transcription of LacI (transcription): (nothing) => LacI mRNA
   partial inhibitor: cI protein
   rate = a0_tr + a_tr * KM^n / (KM^n + PZ^n)
   GO:0006351
3. transcription of TetR (transcription): (nothing) => TetR mRNA
   partial inhibitor: LacI protein
   rate = a0_tr + a_tr * KM^n / (KM^n + PX^n)
   GO:0006351
4. transcription of CI (transcription): (nothing) => cI mRNA
   partial inhibitor: TetR protein
   rate = a0_tr + a_tr * KM^n / (KM^n + PY^n)
   GO:0006351
5. degradation of TetR transcripts (degradation): TetR mRNA => (nothing)
   rate = kd_mRNA * Y
   GO:0006402
6. degradation of CI transcripts (degradation): cI mRNA => (nothing)
   rate = kd_mRNA * Z
   GO:0006402
7. translation of LacI (translation): (nothing) => LacI protein
   essential activator: LacI mRNA
   rate = k_tl * X
   GO:0006412
8. translation of TetR (translation): (nothing) => TetR protein
   essential activator: TetR mRNA
   rate = k_tl * Y
   GO:0006412
9. translation of CI (translation): (nothing) => cI protein
   essential activator: cI mRNA
   rate = k_tl * Z
   GO:0006412
10. degradation of LacI (degradation): LacI protein => (nothing)
   rate = kd_prot * PX
   GO:0030163
11. degradation of TetR (degradation): TetR protein => (nothing)
   rate = kd_prot * PY
   GO:0030163
12. degradation of CI (degradation): cI protein => (nothing)
   rate = kd_prot * PZ
   GO:0030163

Rules and equations
- alpha0 = a0_tr * eff * tau_prot / (ln(2) * KM)
- alpha = a_tr * eff * tau_prot / (ln(2) * KM)
- kd_mRNA = ln(2) / tau_mRNA
- kd_prot = ln(2) / tau_prot
- a0_tr = ps_0 * 60
- a_tr = (ps_a - ps_0) * 60
- k_tl = eff / t_ave
- beta = tau_mRNA / tau_prot
- t_ave = tau_mRNA / ln(2)

Parameters
KM = 40; eff (translation efficiency) = 20; n = 2; ps_0 (tps_repr) = 0.0005; ps_a (tps_active) = 0.5; tau_mRNA (mRNA half life) = 2; tau_prot (protein half life) = 10

This is elowitz1 (SBML model, repository ICB-DCM/solverstudy).

Organism: Escherichia coli K-12